A KEGG ortholog group

Functional classification
KEGG Orthology (KO) > Not Included in Pathway or Brite > Unclassified: genetic information processing > Others

Name of this ortholog: phage shock protein A
KEGG ortholog K03969
Symbol: pspA

Genes in model organisms
Arabidopsis thaliana (thale cress): PTAC4
Escherichia coli K-12 MG1655: pspA
Bacillus subtilis subsp. subtilis 168: pspA
Oryza sativa japonica (Japanese rice): VIPP1
Mycobacterium tuberculosis H37Rv: 35kd_ag
Synechocystis sp. PCC 6803: im30

Cross-references
COG: COG1842

References
Brissette JL et al. Characterization and sequence of the Escherichia coli stress-induced psp operon. J Mol Biol 220:35-48 (1991) PMID:1712397
